Pathway figure: Longevity: Mapping the path to a longer life
Paper: Longevity: Mapping the path to a longer life. Morris F. White. Nature. ;524(7564):170-171. PMC4791944, F1
Possible Homo sapiens genes, matched automatically to the figure's text: IGF1R, INSR, ETV6

Caption: Insulin and insulin-like growth factor signalling (IIS) is triggered by binding of the insulin receptor (InsR) or insulin-like growth factor 1 receptor (IGF1R) and activation of an adaptor protein, which can be one of three or four IRS proteins in mammals or the Chico protein in Drosophila fruit flies. The pathway then splits into two main branches. One activates the proteins PI3K and AKT to cause inhibition of the transcription factor FOXO, an activator of gene transcription. The other branch activates the protein RAS, which then triggers a cascade involving RAF, MEK and ERK to inhibit the transcription factor ETV6 (or its equivalent in flies, AOP), a repressor of gene transcription. Slack et al. show that, in Drosophila, mutating chico to disrupt either of these pathways, or inhibiting the RAS–ERK pathway by treating flies with the MEK inhibitor trametinib, leads to extended lifespan. Adapted from ref. (CC BY 4.0).
